PIK3CA (phosphatidylinositol-4,5-bisphosphate 3-kinase catalytic subunit alpha)
Homo sapiens, PhosphoSitePlus kinase-substrate dataset

Notation: residue and position, then seven residues on each side, with modifiable residues in lower case

Substrates (4):
- AKT1 (AKT serine/threonine kinase 1): T308 kDGAtMKtFCGtPEy in Pkinase (in vivo)
- RPS6KB1 (ribosomal protein S6 kinase B1): T412 NQVFLGFtyVAPsVL in Pkinase_C (in vivo); T252 HDGtVtHtFCGtIEY in Pkinase (in vivo)
- PIK3R1 (phosphoinositide-3-kinase regulatory subunit 1): S608 ENtEDQysLVEDDED (in vivo and in vitro)
- TPM1 (tropomyosin 1): S61 EDELDkysEALKDAQ in Tropomyosin (in vitro)
